EC 3.5.3.24: N1-aminopropylagmatine ureohydrolase (BRENDA)
Synonyms: TK0882 protein
BRENDA pathways: polyamine pathway
MetaCyc pathways: spermidine biosynthesis III

Protein in Thermococcus kodakarensis: TK0882 (Q5JI38) [Morimoto 2010]
Natural substrates and products in Thermococcus kodakarensis: N1-aminopropylagmatine + H2O -> spermidine + urea (in Pyrococcus kodakaraensis spermidine is synthesized mainly from agmatine. The enzyme is involved in the biosynthesis of spermidine from agmatine) [Morimoto 2010]
Substrates and products in Thermococcus kodakarensis: agmatine + H2O -> putrescine + urea (43fold higher kcat/Km value for N1-aminopropylagmatine than for agmatine) [Morimoto 2010]; N1-aminopropylagmatine + H2O -> spermidine + urea (43fold higher kcat/Km value for N1-aminopropylagmatine than for agmatine) [Morimoto 2010]
KM in Thermococcus kodakarensis: 0.00642 mM for N1-aminopropylagmatine (pH 7.5, 70°C) [Morimoto 2010]; 0.486 mM for agmatine (pH 7.5, 70°C) [Morimoto 2010]
kcat in Thermococcus kodakarensis: 0.001 s-1 for N1-aminopropylagmatine (pH 7.5, 70°C) [Morimoto 2010]; 0.00186 s-1 for agmatine (pH 7.5, 70°C) [Morimoto 2010]
kcat/KM in Thermococcus kodakarensis: 0.00387 mM-1 s-1 for agmatine (pH 7.5, 70°C) [Morimoto 2010]; 0.165 mM-1 s-1 for N1-aminopropylagmatine (pH 7.5, 70°C) [Morimoto 2010]
pH optimum in Thermococcus kodakarensis: 7.5 (assay at) [Morimoto 2010]
Temperature optimum in Thermococcus kodakarensis: 70 °C (assay at) [Morimoto 2010]; 90 °C [Morimoto 2010]
Thermal stability in Thermococcus kodakarensis: 90 °C (enzyme is not fully unfolded) [Morimoto 2010]
Cloning in Thermococcus kodakarensis: expression in Escherichia coli [Morimoto 2010]
Names used in Thermococcus kodakarensis: TK0882 protein [Morimoto 2010]

Protein in Thermus thermophilus: TTHA1129 (Q5SJ85) [Ohnuma 2005]
Natural substrates and products in Thermus thermophilus: N1-aminopropylagmatine + H2O -> spermidine + urea (the enzyme is involved in biosynthesis of spermidine. The conversion of N1-aminopropylagmatine to spermidine is essential for production of long and branched polyamines in Thermus thermophilus) [Ohnuma 2005]
Substrates and products in Thermus thermophilus: N1-aminopropylagmatine + H2O -> spermidine + urea (the enzyme cannot use agmatine as substrate) [Ohnuma 2005]
Function in Thermus thermophilus: malfunction (a disruption mutant accumulates N1-aminopropylagmatine) [Ohnuma 2005]
Subunits in Thermus thermophilus: x * 32500, SDS-PAGE [Ohnuma 2005]
Molecular weight in Thermus thermophilus: 32500 Da (x * 32500, SDS-PAGE) [Ohnuma 2005]
pH optimum in Thermus thermophilus: 7.4 (assay at) [Ohnuma 2005]
Temperature optimum in Thermus thermophilus: 65 °C (assay at) [Ohnuma 2005]
Cloning in Thermus thermophilus: overexpression in Escherichia coli [Ohnuma 2005]

References:
[Morimoto 2010] Morimoto, N.; Fukuda, W.; Nakajima, N.; Masuda, T.; Terui, Y.; Kanai, T.; Oshima, T.; Imanaka, T.; Fujiwara, S. Dual biosynthesis pathway for longer-chain polyamines in the hyperthermophilic archaeon Thermococcus kodakarensis (2010), J. Bacteriol., 192, 4991-5001.
[Ohnuma 2005] Ohnuma, M.; Terui, Y.; Tamakoshi, M.; Mitome, H.; Niitsu, M.; Samejima, K.; Kawashima, E.; Oshima, T. N1-aminopropylagmatine, a new polyamine produced as a key intermediate in polyamine biosynthesis of an extreme thermophile, Thermus thermophilus (2005), J. Biol. Chem., 280, 30073-30082.